Regulated entity: REL
Type: protein
Organism: Homo sapiens
Identifier: Q04864
Protein name: Proto-oncogene c-Rel

Curated causal relations that act on it:
- TNF (Tumor necrosis factor) up-regulates REL (indirect).
  Evidence (PMID 10823840; Homo sapiens, T-lymphocyte): C-rel emerges as the main nf-kb family member stimulated by tnf_ in the context of physiologic activation of resting t cells.
- IKBKB (Inhibitor of nuclear factor kappa-B kinase subunit beta) up-regulates the activity of REL by phosphorylation.
  Evidence (PMID 19110719; Homo sapiens): We are the first to identify Ser484 and Ser494 as the major sites of in vitro phosphorylation of REL by IKKalpha and IKKbeta.
- IKBKE (Inhibitor of nuclear factor kappa-B kinase subunit epsilon) up-regulates REL by phosphorylation; target in REL/RELA.
  Evidence (PMID 16888014; Homo sapiens): The present results demonstrate that ikkepsilon- and tbk1-mediated phosphorylation of crel in the c-terminal td leads to cytoplasmic dissociation of a crel-ikb_ complex and nuclear accumulation of crel.
- TBK1 (Serine/threonine-protein kinase TBK1) up-regulates REL by phosphorylation; target in REL/RELA.
  Evidence (PMID 16888014; Homo sapiens): The present results demonstrate that ikkepsilon- and tbk1-mediated phosphorylation of crel in the c-terminal td leads to cytoplasmic dissociation of a crel-ikb_ complex and nuclear accumulation of crel.